MNXR153571: sucrose 6-phosphate fructohydrolase

Reaction: D-fructose (MNXM1363862) + D-glucose 6-phosphate (MNXM1364111) = sucrose 6(G)-phosphate (MNXM725920) + H2O (WATER)
Mass and charge balanced.
EC numbers: 3.2.1.26 (beta-fructofuranosidase)

The same reaction in each source database:
- KEGG R03921 (sucrose 6-phosphate fructohydrolase): Sucrose 6-phosphate + H2O <=> D-Fructose + D-Glucose 6-phosphate
